A KEGG ortholog group

Reactions catalysed:
- D-Glycerate + ATP <=> 2-Phospho-D-glycerate + ADP (R08572)

Pathways:
- Pentose phosphate pathway (map00030)
- Glycine, serine and threonine metabolism (map00260)
- Glycerolipid metabolism (map00561)
- Glyoxylate and dicarboxylate metabolism (map00630)
- Methane metabolism (map00680)
- Metabolic pathways (map01100)
- Biosynthesis of secondary metabolites (map01110)
- Microbial metabolism in diverse environments (map01120)
- Carbon metabolism (map01200)

Modules:
- Formaldehyde assimilation, serine pathway (M00346)

Diseases:
- D-glyceric aciduria (H02380)

Functional classification:
- Enzymes > 2. Transferases > 2.7  Transferring phosphorus-containing groups > 2.7.1  Phosphotransferases with an alcohol group as acceptor > 2.7.1.165  this ortholog

Name of this ortholog: glycerate 2-kinase
KEGG ortholog K11529
Symbol: gck, gckA, GLYCTK
EC: 2.7.1.165

Genes in model organisms:
- Homo sapiens (human): GLYCTK
- Mus musculus (house mouse): Glyctk
- Drosophila melanogaster (fruit fly): CG9886
- Caenorhabditis elegans (nematode): C13B9.2
- Rattus norvegicus (rat): Glyctk
- Danio rerio (zebrafish): glyctk
- Pseudomonas aeruginosa PAO1: PA1499

Cross-references:
- COG: COG2379
- GO: 0043798

References:
- Liu B et al. A MOFRL family glycerate kinase from the thermophilic crenarchaeon, Sulfolobus tokodaii, with unique enzymatic properties. Biotechnol Lett 31:1937-41 (2009) doi:10.1007/s10529-009-0089-z
- Chistoserdova L and Lidstrom ME. Identification and mutation of a gene required for glycerate kinase activity from a facultative methylotroph, Methylobacterium extorquens AM1. J Bacteriol 179:4946-8 (1997) PMID:9244287
- Yang C et al. Glycerate 2-kinase of Thermotoga maritima and genomic reconstruction of related metabolic pathways. J Bacteriol 190:1773-82 (2008) doi:10.1128/JB.01469-07
- Sass JO et al. D-glyceric aciduria is caused by genetic deficiency of D-glycerate kinase (GLYCTK). Hum Mutat 31:1280-5 (2010) doi:10.1002/humu.21375
- Heinz F et al. Enzymes of fructose metabolism in human liver. J Clin Invest 47:1826-32 (1968) PMID:4385849
